DEF6 (DEF6 guanine nucleotide exchange factor)
Homo sapiens, PhosphoSitePlus regulatory sites

Protein type: GEF; GEF, Rac/Rho
UniProt: Q9H4E7

Modified sites with a known effect (4):
- Y210 phosphorylation: SMAIHEVyQELIQDV | function: molecular association, regulation; intracellular localization; protein conformation | protein binding: DCP1A (induced) | note: cytoplasmic granule formation | PMID 22829599
- Y222 phosphorylation: QDVLKQGyLWKRGHL | domain PH | function: molecular association, regulation; intracellular localization; protein conformation | protein binding: DCP1A (induced) | note: cytoplasmic granule formation | PMID 22829599
- T595 phosphorylation: WGSQGNRtPSPNSNE | function: activity, induced; molecular association, regulation | process: transcription, induced | protein binding: IP3R1 (induced) | note: TCR stimulation-induced activation of NFAT, IL2, and IFNG,  FasLG, CTLA4 and CD25 transcription | PMID 28993769
- S597 phosphorylation: SQGNRTPsPNSNEQQ | function: activity, induced; molecular association, regulation | process: transcription, induced | protein binding: IP3R1 (induced) | note: TCR stimulation-induced activation of NFAT, IL2, and IFNG,  FasLG, CTLA4 and CD25 transcription | PMID 28993769
